Non-cyclic photophosphorylation

Source: MetaCrop pathway diagram (crop plants)

Processes:
1. 2 photons [chloroplast] + H2O [chloroplast thylakoid] + plastoquinone [chloroplast thylakoid] => O2 [chloroplast thylakoid] + 2 H+ [chloroplast thylakoid] + plastoquinol-1 [chloroplast thylakoid]
   stimulated by: PSII [chloroplast thylakoid]
2. plastoquinone [chloroplast thylakoid] + 2 H+ [chloroplast] <=> 2 H+ [chloroplast thylakoid] + plastoquinol-1 [chloroplast thylakoid]
3. plastoquinone [chloroplast thylakoid] + 2 H+ [chloroplast thylakoid] + 2 reduced plastocyanin [chloroplast thylakoid] <=> plastoquinol-1 [chloroplast thylakoid] + 2 oxidized plastocyanin [chloroplast thylakoid]
   catalysed by: EC 1.10.99.1 (now EC 7.1.1.6) [chloroplast thylakoid]
4. 2 oxidized ferredoxin [chloroplast] + 2 H+ [chloroplast] + NADPH [chloroplast] + 2 reduced plastocyanin [chloroplast thylakoid] <=> NADP+ [chloroplast] + 2 reduced ferredoxin [chloroplast] + H+ [chloroplast] + 2 oxidized plastocyanin [chloroplast thylakoid]
   catalysed by: ferredoxin--NADP(+) reductase (EC 1.18.1.2) [chloroplast thylakoid]
5. 4 H+ [chloroplast] + ATP [chloroplast] <=> ADP [chloroplast] + 4 H+ [chloroplast thylakoid] + P [chloroplast]
   catalysed by: EC 3.6.3.14 (now EC 7.1.2.2) [chloroplast thylakoid]
6. 2 photons [chloroplast] + 2 reduced plastocyanin [chloroplast thylakoid] => 2 oxidized plastocyanin [chloroplast thylakoid]
   stimulated by: PSI [chloroplast thylakoid]
